Pathway figure: Post-induction repression of IFNB expression by YY1 in TLR3 signaling pathway
Paper: Nuclear Factor κB Subunits RelB and cRel Negatively Regulate Toll-like Receptor 3-mediated β-Interferon Production via Induction of Transcriptional Repressor Protein YY1. Jakub Siednienko, et al. J Biol Chem. 2011 Dec 30;286(52):44750-44763. PMC3247990, F8
Automatic matches of the figure's words to Homo sapiens gene names (unchecked): TLR3, RELB, TBK1, YY1, IRF3, IRF7, PRD

Caption: Schematic representation of post-induction repression of IFN-β expression by YY1 in TLR3 signaling pathway. TLR3 is engaged by a dsRNA ligand (e.g. poly(I:C)) promoting activation of the TRIF/TBK1/inducible IκB kinase pathway leading to the binding of IRF3 and IRF7 to the PRD I/III domain of the IFN-β promoter. This results in increased transcriptional activation of the IFN-β gene. TLR3 is a poor activator of the classical NF-κB pathway and especially p65 but can strongly stimulate the nuclear translocation of the Rel subunits RelB and c-Rel followed by induction of YY1. The latter translocates to the nucleus in response to TLR3 signaling, where it displaces IRF7 from the IFN-β promoter resulting in post-induction repression of IFN-β expression.
